defect in organelle trafficking protein DotA
KEGG ortholog K12202
Symbol: dotA

Functional classification
* KEGG Orthology (KO) > Brite Hierarchies > Protein families: signaling and cellular processes > Secretion system
* Secretion system > Type IV secretion system > Icm/Dot secretion system protein

Cross-references
* TC: 3.A.7.9.1
